The Calcium-dependent Chloride Channel (Ca-ClC) Family (TC 1.A.17)

Transporter Classification Database family. Class 1: Channels/Pores; subclass 1.A: α-Type Channels. Superfamily: Anoctamin Superfamily.

The Anoctamin Superfamily of cation and anion channels, as well as lipid scramblases, includes three functionally characterized families: the Anoctamin (ANO), Transmembrane Channel (TMC) and Ca2+-permeable Stress-gated Cation Channel (CSC) families. There are also four families of functionally uncharacterized proteins, which are referred to as the Anoctamin-like (ANO-L), Transmembrane Channel-like (TMC-L), and CSC-like (CSC-L1 and CSC-L2) families (Medrano-Soto et al. 2018). Protein clusters and trees showing the relative relationships among the seven families were constructued, and topological analyses suggested that the members of these families have essentially the same topologies. Comparative examination of these homologous families provided insight into possible mechanisms of action, indicated the currently recognized organismal distributions of these proteins, and suggested drug design potential for the disease-related channel proteins (Medrano-Soto et al. 2018). During the first postnatal week of mouse development, the current amplitude grew, and transducer adaptation became faster and more effective, due partly to a developmental switch from TMC2- to TMC1-containing channels and partly to an increase in channel expression (Goldring et al. 2019). Nist-Lund et al. 2019 designed TMC1 and TMC2 gene replacement therapies which corrected hearing and vertigo disorders. TMC1 and TMC2 are hair cell transduction channels (Jia et al. 2019). Signaling through the interleukin-4 and interleukin-13 receptor complexes regulates cholangiocyte TMEM16A expression and biliary secretion (Dutta et al. 2020). ANOs 3-7 in the anoctamin/Tmem16 family are intracellular membrane proteins (Duran et al. 2012). Both anion channels (such as TMEM16A) and phospholipid scramblases (such as TMEM16F) are activated by intracellular Ca2+ in the low microM range, but many divalent cations at mM concentrations further activate (Nguyen et al. 2021). The structures and functions of TMEM16 proteins have been reviewed (Nguyen and Chen 2022). TMC1 forms a complex with protocadherin15, PCDH15, and TMIE (8.A.116) in hair cells to facilitate protein transport to the plasma membrane. Protocadherin, CDH15, blocks trafficking to the plasma membrane (Soler et al. 2023). This family includes TMEM16, TMEM63 and OSCA proteins.

Impaired chloride transport can cause diseases as diverse as cystic fibrosis, myotonia, epilepsy, hyperekplexia, lysosomal storage disease, deafness, renal salt loss, kidney stones and osteopetrosis. These disorders are caused by mutations in genes belonging to non-related gene families, including CLC chloride channels and GABA- and glycine-receptors. Diseases due to mutations in Anoctamin 1 TMEM16E and bestrophin 1 might be due to a loss of Ca2+-activated Cl- channels, although this remains to be shown (Planells-Cases and Jentsch, 2009). The evolution and functional divergence of anoctamin family members has been reported (Milenkovic et al. 2010). Some, but not all TMEM16 homologues can catalyze phospholipid flipping as phospholipid scramblases in addition to their roles as ion channels (Malvezzi et al. 2013). Compromised anoctamin function causes a wide range of diseases, such as hearing loss (ANO2), bleeding disorders (ANO6), ataxia and dystonia (ANO3), persistent borrelia and mycobacteria infection (ANO10), skeletal syndromes like gnathodiaphyseal dysplasia and limb girdle muscle dystrophy (ANO5), and cancer (ANO1) (Kunzelmann et al. 2015). Calcium-activated chloride channels (CaCCs) in response to calcium release from intracellular stores, mediated by G-protein coupled receptors, can lead to CaCC activation, and prominent inflammatory mediators like bradykinin or serotonin also stimulate CaCCs via such a mechanism (Salzer and Boehm 2019). The transport of bicarbonate (HCO3-) by anion channels and its relevance to human diseases has been discussed (Shin et al. 2020). The structures and functions of anoctamins have been considered (Schreiber et al. 2024).

Calcium-dependent chloride channels are required for normal electrolyte and fluid secretion, olfactory perception, and neuronal and smooth muscle excitability in animals (Pang et al. 2013). Treatment of bronchial epithelial cells with interleukin-4 (IL-4) causes increased calcium-dependent chloride channel activity. Caputo et al., 2008 performed a global gene expression analysis to identify membrane proteins that are regulated by IL-4. TMEM16A is associated with calcium-dependent chloride current, as measured with halide-sensitive fluorescent proteins, short-circuit current, and patch-clamp techniques. Their results indicated that TMEM16A is an intrinsic constituent (9 putative TMSs) of the calcium-dependent chloride channel. These results have been confirmed and extended by Yang et al., 2008 and Ferrera et al., 2009. Transmembrane protein 16B (TMEM16B) is also a Ca2+-activated Cl- channel but with different voltage dependence and unitary conductance (Galietta, 2009). Scudieri et al. (2011) reported that TMEM16A has a putative structure consisting of eight transmembrane domains with both the amino- and the carboxy-termini protruding in the cytosol. TMEM16A is also characterized by the existence of different protein variants generated by alternative splicing. TMEM16B (anoctamin-2) is also associated with CaCC activity although with different properties. TMEM16B-dependent channels require higher intracellular Ca2+ concentrations and have faster activation and deactivation kinetics. Expression of other anoctamins is instead devoid of detectable channel activity. These proteins, such as TMEM16F (anoctamin-6), may have different functions. Yue et al. 2019 have presented a comparative overview of the diverse functions of TMC channels in different species. The evolutionary history of the metazoan TMEM16 family has been reported (Yuan et al. 2022).

All vertebrate cells regulate their cell volume by activating chloride channels thereby activating regulatory volume decrease. Almaça et al., 2009 showed that the Ca2+-activated Cl- channel TMEM16A together with other TMEM16 proteins are activated by cell swelling through an autocrine mechanism that involves ATP release and binding to purinergic P2Y(2) receptors. TMEM16A channels are activated by ATP through an increase in intracellular Ca2+ and a Ca2+-independent mechanism engaging extracellular-regulated protein kinases (ERK1/2). The ability of epithelial cells to activate a Cl- conductance upon cell swelling, and to decrease their cell volume was dependent on TMEM16 proteins. Activation was reduced in the colonic epithelium and in salivary acinar cells from mice lacking expression of TMEM16A. Thus, TMEM16 proteins appear to be a crucial component of epithelial volume-regulated Cl- channels and may also have a function during proliferation and apoptotic cell death. TMEM16A blockers T16Ainh-A01 and benzbromarone do not modulate the regulation of sweating and cutaneous vasodilatation during whole-body heating in young adults (Fujii et al. 2022). TMEM16 and OSCA/TMEM63 proteins share a conserved potential to permeate ions and phospholipids (Lowry et al. 2024). The effects of Cl- channel inhibitors and pyrethroid insecticides on calcium-activated chloride channels in neurons of Helicoverpa armigera have been examined (Chen et al. 2024).

Interstitial cells of Cajal (ICC) generate pacemaker activity (slow waves) in gastrointestinal (GI) smooth muscles. Several conductances, such as Ca2+-activated Cl- channels (CaCC) and non-selective cation channels (NSCC) have been suggested to be involved in slow wave depolarization. Hwang et al., 2009 investigated the expression and function of anoctamin 1 (ANO1), encoded by Tmem16a, which is highly expressed in ICC. GI muscles express splice variants of the Tmem16a transcript in addition to other paralogues of the Tmem16a family. ANO1 protein is expressed abundantly and specifically in ICC in all regions of the murine, non-human primate (Macaca fascicularis) and human GI tracts. CaCC blocking drugs, niflumic acid and 4,4-diisothiocyano-2,2-stillbene-disulfonic acid (DIDS) reduced the frequency and blocked slow waves in murine, primate, human small intestine and stomach in a concentration-dependent manner. Slow waves failed to develop by birth in mice homozygous for a null allele of Tmem16a and did not develop subsequent to birth in organ culture, as in wildtype and heterozygous muscles. These data demonstrate the fundamental role of ANO1 in the generation of slow waves in GI ICC (Hwang et al., 2009).

The calcium-activated chloride channel anoctamin1 (ANO1; TMEM16A) is fundamental for the function of epithelial organs, and mice lacking ANO1 expression exhibit transport defects and a pathology similar to that of cystic fibrosis. They also show a general defect of epithelial electrolyte transport. Schreiber et al., (2010) analyzed expression of all ten members (ANO1-ANO10) in a broad range of murine tissues and detected predominant expression of ANO1, 6, 7, 8, 9, 10 in epithelial tissues, while ANO2, 3, 4, 5 are common in neuronal and muscle tissues. When expressed in Fisher Rat Thyroid (FTR) cells, all ANO proteins localized to the plasma membrane, but only ANO1, 2, 6, and 7 produced Ca2+-activated Cl- conductance. In contrast, ANO9 and ANO10 suppressed baseline Cl- conductance, and coexpression of ANO9 with ANO1 inhibited ANO1 activity. Patch clamping of ANO-expressing FRT cells indicated that apart from ANO1, ANO6 and 10 produced chloride currents, but with very different Ca2+ sensitivity and activation time. Thus, each tissue expresses a set of anoctamins that form cell- and tissue-specific Ca2+-dependent Cl- channels (Schreiber et al., 2010).

In all animal cells, phospholipids are asymmetrically distributed between the outer and inner leaflets of the plasma membrane. This asymmetrical phospholipid distribution is disrupted in various biological systems. For example, when blood platelets are activated, they expose phosphatidylserine (PtdSer) to trigger the clotting system. The PtdSer exposure is believed to be mediated by Ca2+-dependent phospholipid scramblases that transport phospholipids bidirectionally. Suzuki et al. (2010) showed that TMEM16F (transmembrane protein 16F) is essential for the Ca2+-dependent exposure of phosphatidylserine on the cell surface. Wild-type and mutant forms of TMEM16F were localized to the plasma membrane and conferred Ca2+-dependent scrambling of phospholipids. A patient with Scott syndrome, which results from a defect in phospholipid scrambling activity, was found to carry a mutation at a splice-acceptor site of the gene encoding TMEM16F, causing premature termination of the protein (Suzuki et al., 2010).

The Ca-ClC anoctamin (Tmem16) gene family was first identified by bioinformatic analysis in 2004. In 2008, it was shown independently by 3 laboratories that the first two members (Tmem16A and Tmem16B) of this 10-gene family are Ca2+-activated Cl- channels. Because these proteins are thought to have 8 transmembrane domains and be anion-selective channels, the alternative name, Anoctamin (anion and octa=8), has been proposed. It is not clear that all members of this family are anion channels or have the same 8-TMS topology. Between 2008 and 2011, there have been nearly 100 papers published on this gene family (Duran and Hartzell, 2011). Ano1 has been linked to cancer while mutations in Ano5 are linked to several forms of muscular dystrophy (LGMDL2 and MMD-3). Mutations in Ano10 are linked to autosomal recessive spinocerebellar ataxia, while mutations in Ano6 are linked to Scott syndrome, a rare bleeding disorder. Duran and Hartzell (2011) have reviewed the physiology and structure-function relationships of the Tmem16 gene family. Several TMCs (2, 3, 5, 7, and 8) have been implicated in renal clear cell carcinoma (RCCC) (Tang et al. 2023).

Tmc1 and Tmc2 (TC#s 1.A.17.4.6 and 1.A.17.4.1, respectively) may play a role in hearing and are required for normal function of cochlear hair cells, possibly as Ca2+ channels or Ca2+ channel subunits (Kim and Fettiplace 2013) (see also family 1.A.82). Mice lacking both channels lack hair cell mechanosensory potentials (Kawashima et al. 2011). There are 8 members of this family in humans, 1 in Drosophila and 2 in C. elegans. One of the latter two is expressed in mechanoreceptors (Smith et al. 2010). Tmc-1 is a sodium-sensitive cation Ca2+ channel required for salt (Na+) chemosensation in C. elegans where it is required for salt-evoked neuronal activity and behavioural avoidance of high concentrations of NaCl (Chatzigeorgiou et al. 2013). Most evidence is consistent with TMCs being pore-forming subunits of the hair-cell transduction channel (Corey and Holt 2016).

Hair cells express two molecularly and functionally distinct mechanotransduction channels with different subcellular distributions. One is activated by sound and is responsible for sensory transduction. This sensory transduction channel is expressed in hair cell stereocilia, and its activity is affected by mutations in the genes encoding the transmembrane proteins TMHS (TC# 1.A.82.1.1), TMIE (TC# 9.A.30.1.1), TMC1 and TMC2 (subfamily 1.A.17.4) (Wu et al. 2016). The other is the Piezo2 channel (TC# 1.A.75.1.2).

Mutations in transmembrane channel-like gene 1 (TMC1/Tmc1) cause dominant or recessive hearing loss in humans and mice. Tmc1 mRNA is specifically expressed in neurosensory hair cells of the inner ear. Cochlear neurosensory hair cells of Tmc1 mutant mice fail to mature into fully functional sensory receptors and exhibit concomitant structural degeneration that could be a cause or an effect of the maturational defect. The molecular and cellular functions of TMC1 protein are substantially unknown due, at least in part, to in situ expression levels that are prohibitively low for direct biochemical analysis (Labay et al., 2010). TMCs are biomarkers for prognosis and immunotherapeutic response, which can pave the way for further investigation of the tumor-infiltrating mechanisms and therapeutic potentials of TMCs in cancer (Song et al. 2021).

There are seven additional mammalian TMC paralogs. An initial PSORT-II analysis of human and mouse TMC proteins did not detect N-terminal signal sequences or other trafficking signals. The TMC proteins are predicted to contain 6-10 TMSs and a novel, conserved region termed the TMC domain. Human TMC6 (also known as EVER1) and TMC8 (EVER2) proteins are retained in the endoplasmic reticulum (Labay et al., 2010). Truncating mutations of EVER1 and EVER2 cause epidermodysplasia verruciformis (EV; MIM 226400), characterized by susceptibility to cutaneous human papilloma virus infections and associated non-melanoma skin cancers. Sound stimuli elicit movement of the stereocilia that make up the hair bundle of cochlear hair cells, putting tension on the tip links connecting the stereocilia and thereby opening mechanotransducer (MT) channels. Tmc1 and Tmc2, two members of the transmembrane channel-like family, are necessary for mechanotransduction. Kim et al. (2013) recorded MT currents elicited by hair bundle deflections in mice with null mutations of Tmc1, Tmc2, or both. During the first postnatal week. They observed normal MT currents in hair cells lacking Tmc1 or Tmc2; however, in the absence of both isoforms, we recorded a large MT current that was phase-shifted 180°, being evoked by displacements of the hair bundle away from its tallest edge rather than toward it as in wild-type hair cells. The anomalous MT current in hair cells lacking Tmc1 and Tmc2 was blocked by FM1-43, dihydrostreptomycin, and extracellular Ca2+ at concentrations similar to those that blocked wild type. MT channels in the double knockouts carried Ca2+ with a lower permeability than wild-type or single mutants. The MT current in double knockouts persisted during exposure to submicromolar Ca2+, even though this treatment destroyed the tip links. Kim et al. (2013) concluded that the Tmc isoforms do not themselves constitute the MT channel but are essential for targeting and interaction with the tip link. Changes in the MT conductance and Ca2+ permeability observed in the absence of Tmc1 mutants may stem from loss of interaction with protein partners in the transduction complex. See also (Kim et al. 2013).

Ion channels promote the development and progression of tumors. TMEM16A is overexpressed in several tumor types. The role of TMEM16A in gliomas and the potential underlying mechanisms were analyzed by Liu et al. 2014. TMEM16A was abundant in various grades of gliomas and cultured glioma cells. Knockdown of TMEM16A suppressed cell proliferation, migration and invasion. Nuclear factor kappaB (NFkappaB) was activated by overexpression of TMEM16A, and, TMEM16A regulated the expression of NFkappaB-mediated genes, including cyclin D1, cyclin E and cmyc, involved in cell proliferation, and matrix metalloproteinases (MMPs)2 and MMP9, which are associated with the migration and invasion of glioma cells.

Activation of the TMEM16A-encoded CaCC (ANO1) is mediated by Ca2+, Sr2+, and Ba2+. Mg2+ competes with Ca2+ in binding to the divalent-cation binding site without activating the channel. The anion occupancy in the pore-as revealed by the permeability ratios of these anions appeared to be inversely correlated with the apparent affinity of the ANO1 inhibition by niflumic acid (NFA) (Ni et al. 2014). On the other hand, NFA inhibition was neither affected by the degree of the channel activation nor influenced by the types of divalent cations used for channel activation. These results suggest that the NFA inhibition of ANO1 is likely mediated by altering pore function, not through changing channel gating.

Ca2+-activated Cl- channels (CaCCs) are a class of Cl- channels activated by intracellular Ca2+ that are known to mediate numerous physiological functions. In 2008, the molecular identity of CaCCs was found to be anoctamin 1 (ANO1/TMEM16A). Its roles have been studied in electrophysiological, histological, and genetic aspects. ANO1 is known to mediate Cl- secretion in secretory epithelia such as airways, salivary glands, intestines, renal tubules, and sweat glands (Oh and Jung 2016). ANO1 is a heat sensor activated by noxious heat in somatosensory neurons and mediates acute pain sensation as well as chronic pain. ANO1 is also observed in vascular as well as airway smooth muscles, controlling vascular tone as well as airway hypersensitivity. ANO1 is upregulated in numerous types of cancers and thus thought to be involved in tumorigenesis. ANO1 is also found in proliferating cells. In addition to ANO1, involvement of its paralogs in pathophysiological conditions has also been reported. ANO2 is involved in olfaction, whereas ANO6 works as a scramblase whose mutation causes a rare bleeding disorder, the Scott syndrome. ANO5 is associated with muscle and bone diseases (Oh and Jung 2016). An X-ray crystal structure of a fungal TMEM16 has been reported, which explains a precise molecular gating mechanism as well as ion conduction or phospholipid transport across the plasma membrane (Brunner et al. 2014).

Polar and charged lipid headgroups are believed to move through the low-dielectric environment of the membrane by traversing a hydrophilic groove on the membrane-spanning surface of the protein. Bethel and Grabe 2016 explored the membrane-protein interactions involved in lipid scrambling. A global pattern of charged and hydrophobic surface residues bends the membrane in a large-amplitude sinusoidal wave, resulting in bilayer thinning across the hydrophilic groove. Atomic simulations uncovered two lipid headgroup- interaction sites flanking the groove. The cytoplasmic site nucleates headgroup-dipole stacking interactions that form a chain of lipid molecules that penetrate into the groove. In two instances, a cytoplasmic lipid interdigitates into this chain, crosses the bilayer, and enters the extracellular leaflet, and the reverse process happens twice as well. Several family members appear to all bend the membrane - even those that lack scramblase activity. Sequence alignments show that the lipid interaction sites are conserved in many family members but less so in those with reduced scrambling ability (Bethel and Grabe 2016).

TMEM16A forms a dimer with two pores. Dang et al. 2017 presened de novo atomic structures of the transmembrane domains of mouse TMEM16A in nanodiscs and in lauryl maltose neopentyl glycol as determined by single-particle electron cryo-microscopy. These structures reveal the ion permeation pore and represent different functional states (Dang et al. 2017). The structure in lauryl maltose neopentyl glycol has one Ca2+ ion resolved within each monomer with a constricted pore; this is likely to correspond to a closed state, because a CaCC with a single Ca2+ occupancy requires membrane depolarization in order to open. The structure in nanodiscs has two Ca2+ ions per monomer, and its pore is in a closed conformation. Ten residues are distributed along the pore that interact with permeant anions and affect anion selectivity, and seven pore-lining residues cluster near pore constrictions and regulate channel gating (Dang et al. 2017).

Overexpression of TMEM16A may be associated with cancer progression. Zhang et al. 2017 showed that four flavinoids - luteolin, galangin, quercetin and fisetin - have inhibitory IC50 values ranging from 4.5 to 15 muM. These flavonoids inhibited TMEM16A currents as well as cell proliferation and migration of LA795 cancer cells. A good correlation between TMEM16A current inhibition and cell proliferation and migration was observed (Zhang et al. 2017).

Similar to TMEM16F and 16E, seven TMEM16 family members were found to carry a domain (SCRD; scrambling domain) spanning the fourth and fifth TMSs that conferred scrambling ability to TMEM16A. By introducing point mutations into TMEM16F, Gyobu et al. 2017 found that a lysine in the fourth TMS of the SCRD as well as an arginine in the third and a glutamic acid in the sixth transmembrane segment were important for exposing phosphatidylserine from the inner to the outer leaflet. These results suggest that TMEM16 provides a cleft containing hydrophilic 'stepping stones' for the outward translocation of phospholipids (Gyobu et al. 2017).

Hair cells in the inner ear convert mechanical stimuli provided by sound waves and head movements into electrical signals. Several mechanically evoked ionic currents with different properties have been recorded in hair cells. In 2018, searches for the protein(s) that form the underlying ion channel(s) were not definitive. The mechanoelectrical transduction (MET) channel is near the tips of stereocilia in hair cell. It is responsible for sensory transduction (Qiu and Müller 2018). Several components of the sensory mechanotransduction machinery have been identified, including the multi-transmembrane proteins tetraspan membrane protein in hair cell stereocilia (TMHS)/LHFPL5, transmembrane inner ear (TMIE) and transmembrane channel-like proteins 1 and 2 (TMC1/2). However, there remains considerable uncertainty regarding the molecules that form the channel pore. In addition to the sensory MET channel, hair cells express the mechanically gated ion channel PIEZO2, which is localized near the base of stereocilia and is not essential for sensory transduction. The function of PIEZO2 in hair cells is not entirely clear, but it may play a role in damage sensing and repair processes. Additional stretch-activated channels of unknown molecular identity are found to localize at the basolateral membrane of hair cellsCunningham and Müller 2018 reviewed knowledge regarding the different mechanically gated ion channels in hair cells and discuss open questions concerning their molecular compositions and functions.

Microdomains formed by proteins of the endoplasmic reticulum and plasma membrane play a key role in store-operated Ca2+ entry (SOCE). Ca2+ release through inositol 1,4,5-trisphosphate receptor (IP3R) and subsequent Ca2+ store depletion activate STIM (stromal interaction molecules) proteins, sensors of intraluminal Ca2+, which, in turn, open the Orai channels in the plasma membrane. Downstream to this process, TRPC (transient receptor potential-canonical) calcium permeable channels could be activated. Kolesnikov et al. 2021 found that local Ca2+ entry through TRPC1 channels activated endogenous Ca2+-activated chloride channels (CaCCs) with properties similar to Anoctamin6 (TMEM16F). Their outward rectification is dependent on the membrane potential (Kolesnikov et al. 2021).

TMEM16F is an enigmatic Ca2+-activated phospholipid scramblase (CaPLSase) that passively transports phospholipids down their chemical gradients and mediates blood coagulation, bone development and viral infection. Le et al. 2019 identified an inner activation gate, formed of three hydrophobic residues, F518, Y563 and I612, in the middle of the phospholipid permeation pathway. Disrupting the inner gate alters phospholipid permeation. Lysine substitutions of F518 and Y563 lead to constitutively active CaPLSases that bypass Ca2+-dependent activation. Strikingly, an analogous lysine mutation to TMEM16F-F518 in TMEM16A (L543K) is sufficient to confer CaPLSase activity to this Ca2+-activated Cl- channel (Le et al. 2019).

Both lipid and ion translocation by Ca2+-regulated TMEM16 transmembrane proteins utilizes a membrane-exposed hydrophilic groove, several conformations of which are observed in TMEM16 protein structures. From analyses of atomistic molecular dynamics simulations of Ca2+-bound nhTMEM16, the mechanism of a conformational transition of the groove from membrane-exposed to occluded involves the repositioning of TMS4 following its disengagement from a TMS3/TMS4 interaction interface (Khelashvili et al. 2019). Residue L302 is a key element in the hydrophobic TMS3/TMS4 interaction patch that braces the open-groove conformation, which should be changed by an L302A mutation. The structure of the L302A mutant determined by cryo-EM revealed a partially closed groove that could translocate ions but not lipids. This was corroborated with functional assays showing severely impaired lipid scrambling, but robust channel activity by L302A (Khelashvili et al. 2019). Membrane lipids are both the substrates and a mechanistically responsive environment for TMEM16 scramblase proteins (Khelashvili et al. 2019).

Scramblases, have properties that facilitate lipid flip-flop from one membrane leaflet to another. Scramblases and similar transmembrane proteins could also affect the translocation of other amphiphilic molecules, including cell-penetrating (CP) or antimicrobial peptides (AMPs). Bartoš et al. 2021 studied the effect of transmembrane proteins on the translocation of amphiphilic peptides through the membrane. They demonstrate that transmembrane proteins with a hydrophilic patch enhance the translocation of amphiphilic peptides by stabilizing the peptide in the membrane.

The Ca2+ gating mechanism of TMEM16A, involving a Ca2+-sensing element close to the anion pore alters conduction and substrate selection. De Jesús-Pérez et al. 2022 studied the gating-permeant anion relationship on mouse TMEM16A, showing that the apparent Ca2+ sensitivity increased with highly permeant anions and SCN- mole fractions, likely by stabilizing bound Ca2+. Conversely, mutations in crucial gating elements, including the Ca2+-binding site 1,TMS 6, and the hydrophobic gate, impaired anion permeability and selectivity. Thus, there is a reciprocal rationship between gating and selectivity (De Jesús-Pérez et al. 2022).

OSCA/TMEM63s form mechanically activated (MA) ion channels in plants and animals, respectively. OSCAs and related TMEM16s and transmembrane channel-like (TMC) proteins form homodimers with two pores. Zheng et al. 2023 identified monomeric configurations of TMEM63 proteins. Structures of TMEM63A and TMEM63B (referred to as TMEM63s) revealed a single highly restricted pore. Functional analyses demonstrated that TMEM63s are bona fide mechanosensitive ion channels, characterized by small conductance and high thresholds. TMEM63s possess evolutionary variations in the intracellular linker IL2, which mediates dimerization in OSCAs. Replacement of OSCA1.2 IL2 with TMEM63A IL2 or mutations in key variable residues resulted in monomeric OSCA1.2 and MA currents with significantly higher thresholds. Structural analyses revealed substantial conformational differences in the mechano-sensing domain IL2 and gating helix TMS6 between TMEM63s and OSCA1.2. These studies revealed that mechanosensitivity in OSCA/TMEM63 channels is affected by oligomerization and suggest gating mechanisms that may be shared by OSCA/TMEM63, TMEM16, and TMC channels (Zheng et al. 2023). TMEM16 proteins and the mechanosensitive/osmolarity-activated OSCA/TMEM63 proteins belong to the Transmembrane Channel/Scramblase (TCS) superfamily. OSCA/TMEM63 proteins, as well as TMEM16A and TMEM16B, likely function solely as ion channels. However, the remaining TMEM16 members, including TMEM16F, maintain an additional function as scramblases, rapidly exchanging phospholipids between leaflets of the membrane. Lowry et al. 2024 showed that single lysine mutations in TMS4 allow non-scrambling TCS members to permeate phospholipids. Thus, TMS4 controls TCS ion and lipid permeation. TMEM16s and the OSCA/TMEM63 family maintain a conserved potential to permeate ions and phospholipids.

The last 4 TMSs in members of TC subfamily 1.A.17.5 show sequence similarity to a family of 5 TMS proteins in TC family 9.B.306. Thus, the latter may have been the precursor of the calcium-recognition domain of the anoctamins (see description of TC family 9.B.306).

Auditory hair cell mechanotransduction channels dynamically shape the mechanical properties of their membrane environment (Sam George and Ricci 2025). The plasma membrane is actively regulated by lipid transporters that create electrochemical gradients between leaflets, and passively by scramblases that dissipate these gradients. Membrane properties such as lipid packing are critical for the proper function of transmembrane proteins, particularly mechanosensitive ion channels. Mechanosensation is a key component of many sensory processes including balance, and hearing. Inner ear hair cells convert mechanical deflection of their hair bundles into electrical signals by gating mechanoelectrical transduction (MET) channels. Transmembrane channel-like proteins (TMCs) are an essential component of the hair cell MET complex, and part of a superfamily of molecules whose members are ion channels and/or lipid scramblases. TMCs are implicated as scramblases in hair cells. Sam George and Ricci 2025 probed stereocilia membrane viscosity and its relationship with TMC expression and MET current. Using various tools, they demonstrated that the MET complex directly regulates the stereocilia membrane viscosity. Phosphatidylserine externalization does not completely describe, nor solely represent TMC scramblase activity. Lipid flippase/floppase activity along with an MET independent scramblase are implicated in lipid remodeling. These data identified a dynamic regulation of stereocilia membrane which could modulate mechanotransduction channel properties.

The reactions believed to be catalyzed by channels of the Ca-ClC family, in addition to lipid scrambling, are:

Cl- (out) ⇌ Cl- (in)

and

Cations (e.g., Ca2+) (out) ⇌ Cations (e.g., Ca2+) (in)